NDUFS2 (NADH:ubiquinone oxidoreductase core subunit S2)
Homo sapiens, PhosphoSitePlus regulatory sites

Protein type: EC 1.6.5.3; EC 1.6.99.3; Energy Metabolism - oxidative phosphorylation; Mitochondrial; Oxidoreductase
UniProt: O75306

Modified sites with a known effect (2):
- R118 dimethylation: PHIGLLHrGTEKLIE | function: molecular association, regulation | protein binding: MT-ND1 (induced); NDUFS7 (induced) | PMID 24089531
- S364 phosphorylation: KVDDAKVsPPKRAEM | domain Complex1_49kDa | function: activity, induced | process: cell cycle regulation | note: increases mitochondrial respiration for G/2M transition | PMID 24746669
